Thiazole Biosynthesis (MetaCyc pathway class)

ModelSEED biochemistry holds 17 reactions in this class.

Broader classes: Thiamine Biosynthesis; Vitamin Biosynthesis; Cofactor, Prosthetic Group, Electron Carrier, and Vitamin Biosynthesis

Pathways whose reactions all fall in this class (4):
- L-alanine biosynthesis III (2 reactions)
- thiazole biosynthesis I (facultative anaerobic bacteria) (10 reactions)
- thiazole biosynthesis II (aerobic bacteria) (9 reactions)
- thiazole biosynthesis III (eukaryotes) (3 reactions)